ZNF563 (Homo sapiens): relations recorded in Comparative Toxicogenomics Database
This database curates links between chemicals and genes. Its gene-to-gene pairs are inferred by rule, often only because both genes are linked to the same chemical, so the cited papers may not show a direct effect.

ZNF563 has its state changed by CXCL8 [PMID 25435355, 28238931]; HSPA1A [PMID 25435355, 31730894].
ZNF563 is affected by S-(1,2-dichlorovinyl)-L-cysteine [PMID 35811015]; acrylamide [PMID 32763439]; benzo[a]pyrene [PMID 22316170, 25435355, 27901495]; copper(II) sulfate [PMID 19549813]; dicrotophos [PMID 28302478]; nitrogen dioxide [PMID 29935799]; paracetamol [PMID 26690555]; perfluorooctane-1-sulfonic acid [PMID 27153767]; silicon dioxide [PMID 23806026]; sunitinib [PMID 31533062]; tris(2-butoxyethyl) phosphate [PMID 29024780].